The Channel-forming Vibrio Type III Secretion Effector, VopQ (VopQ) Family (TC 1.C.87)

Transporter Classification Database family. Class 1: Channels/Pores; subclass 1.C: Pore-Forming Toxins (Proteins and Peptides).

Defects in normal mammalian autophagic pathways are implicated in numerous human diseases such as neurodegenerative diseases, cancer and cardiomyopathy, highlighting the importance of autophagy and its proper regulation. Sreelatha et al. (2013) showed that Vibrio parahaemolyticus uses the type III effector VopQ (Vibrio outer protein Q) to alter autophagic flux by manipulating the partitioning of small molecules and ions in the lysosome. This effector binds to the conserved Vo domain of the vacuolar-type H+-ATPase and causes deacidification of the lysosomes within minutes of entering the host cell. VopQ forms a gated channel ∼18 Å in diameter that facilitates outward flux of ions across lipid bilayers. The electrostatic interactions of this type III secretion system effector with target membranes dictate its preference for host vacuolar-type H+-ATPase-containing membranes, indicating that its pore-forming activity is specific and not promiscuous. As seen with other effectors, VopQ exploites a eukaryotic mechanism, in this case, manipulating lysosomal homeostasis and autophagic flux through transmembrane permeation.